Text mining of the figure suggests these Homo sapiens genes: HSR, MPP1, CANX, HIKESHI, NBR1, BAG3, ATG7, ATG5

Caption: Overview of the proteostasis network (PN). The human PN must ensure proteome stability across cellular compartments (not drawn to scale). Molecular chaperones of the HSP70 (blue spheres), HSP40/DNAJ (red spheres), and HSP90 (green spheres) families are found in all major cellular compartments and cooperate with cochaperones (gray spheres) to promote folding of nascent chains, assembly of protein complexes, refolding of misfolded clients (serrated red spheres), or degradation of terminally misfolded substrates by the proteasome. Small heat shock protein (sHSP) homo-oligomers bind misfolded proteins and maintain them in a folding-competent state for the HSP70 machinery. If refolding is unsuccessful, cooperation with the nucleotide exchange factor Bcl2-associated athanogene 1 (BAG1) and the E3 ubiquitin ligase C terminus of HSC70-interacting protein (CHIP) can direct substrates to the proteasome. The HSP60 family of chaperones is crucial for mitochondrial proteostasis (in conjunction with the “lid” cochaperone HSP10) and for folding of cytoskeletal components via the TCP-1 ring complex (TRiC). Certain chaperones and cochaperones perform specialized or compartment-specific functions (orange spheres). For example, in the endoplasmic reticulum (ER), protein disulfide isomerase (PDI) and ER oxidoreductin 1 (ERO1) cooperate to promote disulfide bond formation, while calnexin (CANX) and calreticulin (CALR) perform calcium-dependent folding of substrates. Upon protein misfolding, specific stress response pathways such as the heat shock response (HSR) and unfolded protein responses of the ER (UPRER) and mitochondria (UPRmito) can boost chaperone levels. Occasionally, misfolded proteins can form aggregates that can be deleterious to cells. HSP110 cooperates with HSP70/HSP40 to act as a disaggregase. Alternatively, large aggregates can be degraded by the lysosome through autophagy. A modification of this pathway (mitophagy) can also be used to remove old or damaged mitochondria. Gray arrows indicate pathways that should occur only at low levels in healthy cells. Abbreviations: DUB, deubiquitinating enzyme; ERAD, ER-associated degradation; mRAC, mammalian ribosome-associated complex; NAC, nascent polypeptide chain–associated complex; Ub, ubiquitin.
Paper: The Biology of Proteostasis in Aging and Disease. Johnathan Labbadia, et al. Annu Rev Biochem. ;84:435-464. PMC4539002, F1
Pathway figure: Proteostasis network (PN)
